MNXR121341: reaction in the MetaNetX namespace

Reaction: (-)-dehydrodiconiferyl acid ketone + H2O = (-)-dehydrodiconiferyl acid aldehyde gem-diol
Mass and charge balanced.
Compounds:
- (-)-dehydrodiconiferyl acid ketone (MNXM147622; chebi:131933), C20H17O7, charge -1, SMILES COC1=CC([C@@H]2OC3=C(OC)C=C(/C=C/C(=O)[O-])C=C3[C@H]2C=O)=CC=C1O
- H2O (WATER; mnx:WATER), H2O, charge 0, SMILES [H]O[H]
- (-)-dehydrodiconiferyl acid aldehyde gem-diol (MNXM163931; metacycM:CPD-19313), C20H19O8, charge -1, SMILES COC1=CC([C@@H]2OC3=C(C=C(/C=C/C(=O)[O-])C=C3OC)[C@H]2C(O)O)=CC=C1O

The same reaction in each source database:
- MetaCyc RXN-18022: (-)-dehydrodiconiferyl acid aldehyde + H2O <=> (-)-dehydrodiconiferyl acid aldehyde gem-diol
- ModelSEED rxn47374: H2O + (-)-DCA-CL = (-)-dehydrodiconiferyl acid aldehyde gem-diol
